CaiX carnitine-specific binding protein (caiX, PA5388)

Organism: Pseudomonas aeruginosa PAO1
Location: Unknown
General function: carnitine catabolic process, carnitine transport, choline transport, transport, carnitine transport, carnitine transport
Specific function: choline binding, transporter activity, quaternary-ammonium-compound-transporting ATPase activity, carnitine transmembrane transporter activity, amine transmembrane transporter activity

Gene Ontology:
Component: periplasmic space; ATP-binding cassette (ABC) transporter complex
Function: choline binding; transporter activity; quaternary-ammonium-compound-transporting ATPase activity; carnitine transmembrane transporter activity; amine transmembrane transporter activity
Process: carnitine catabolic process; carnitine transport; choline transport; transport; carnitine transport; carnitine transport